# METTL16
Organism: Homo sapiens

Complexes listed under this subunit:
- METTL16 x3 [PDB; PDB:2h00, PDB:6gt5, PDB:6gfk]